wdr55 (ZFIN:ZDB-GENE-040924-7)
GO-CAM causal activity model. Organism: Danio rerio.

Annotated activities:
- wdr55 acts causally upstream of or within thymus development [mutant phenotype: PMID 18769712]